Protein: HMCN1 (hemicentin 1)
Species: Homo sapiens
Database: PhosphoSitePlus regulatory sites
Protein type: Cell adhesion; Extracellular matrix; Secreted; Secreted, signal peptide
UniProt: Q96RW7

Modified sites with a known effect (1):
- K266 ubiquitylation: EIRNPLGkLIKKGFG | function: protein degradation | PMID 26676607
